# CRM1-Survivin-AuroraB mitotic complex

Organism: Homo sapiens

## Subunits
Serine/threonine-protein kinase 12 (AURKB, UniProt Q96GD4), EC 2.7.11.1. May be directly involved in regulating the cleavage of polar spindle microtubules and is a key regulator for the onset of cytokinesis during mitosis. Component of the chromosomal passenger complex (CPC), a complex that acts as a key regulator of mitosis. The CPC complex has essential functions at the centromere in ensuring correct chromosome alignment and segregation and is required for chromatin-induced microtubule stabilization and spindle assembly. Phosphorylates 'Ser-10' and 'Ser-28' of histone H3 during mitosis. Required for kinetochore localization of BUB1 and SGOL1
Baculoviral IAP repeat-containing protein 5 (BIRC5, UniProt O15392). Multitasking protein that has dual roles in promoting cell proliferation and preventing apoptosis. Component of a chromosome passage protein complex (CPC) which is essential for chromosome alignment and segregation during mitosis and cytokinesis. Acts as an important regulator of the localization of this complex; directs CPC movement to different locations from the inner centromere during prometaphase to midbody during cytokinesis and participates in the organization of the center spindle by associating with polymerized microtubules. The complex with RAN plays a role in mitotic spindle formation by serving as a physical scaffold to help deliver the RAN effector molecule TPX2 to microtubules. May counteract a default induction of apoptosis in G2/M phase. The acetylated form represses STAT3 transactivation of target gene promoters. May play a role in neoplasia. Inhibitor of CASP3 and CASP7. Isoform 2 and isoform 3 do not appear to play vital roles in mitosis. Isoform 3 shows a marked reduction in its anti-apoptotic effects when compared with the displayed wild-type isoform.
Exportin-1 (XPO1, UniProt O14980). Mediates the nuclear export of cellular proteins (cargos) bearing a leucine-rich nuclear export signal (NES) and of RNAs. In the nucleus, in association with RANBP3, binds cooperatively to the NES on its target protein and to the GTPase RAN in its active GTP-bound form (Ran-GTP). Docking of this complex to the nuclear pore complex (NPC) is mediated through binding to nucleoporins. Upon transit of an nuclear export complex into the cytoplasm, disassembling of the complex and hydrolysis of Ran-GTP to Ran-GDP (induced by RANBP1 and RANGAP1, respectively) cause release of the cargo from the export receptor. The directionality of nuclear export is thought to be conferred by an asymmetric distribution of the GTP- and GDP-bound forms of Ran between the cytoplasm and nucleus. Involved in U3 snoRNA transport from Cajal bodies to nucleoli. Binds to late precursor U3 snoRNA bearing a TMG cap. Several viruses, among them HIV-1, HTLV-1 and influenza A use it to export their unspliced or incompletely spliced RNAs out of the nucleus. Interacts with, and mediates the nuclear export of HIV-1 Rev and HTLV-1 Rex proteins. Involved in HTLV-1 Rex multimerization